One subsystem of Torres2019 - Contextualized P. pastoris GSMM under glucose growth and various oxygenation levels (BioModels MODEL1910040001), a genome-scale metabolic model of Komagataella pastoris: 3 reactions and 2 genes.

1. 5-amino-6-(5-phosphoribosylamino)uracil reductase, EC 1.1.1.193
   NADP + 5-Amino-6-(5'-phosphoribitylamino)uracil => H+ + NADPH + 5-Amino-6-(5'-phosphoribosylamino)uracil  (cytosol)
   Genes: COBRAProtein177

2. diaminohydroxyphosphoribosylaminopryrimidine deaminase (25drapp), EC 3.5.4.26
   H2O + H+ + 2,5-Diamino-6-(5'-phosphoribosylamino)-4-pyrimidineone => Ammonium + 5-Amino-6-(5'-phosphoribosylamino)uracil  (cytosol)
   Genes: COBRAProtein178

3. FAD diphosphatase, EC 3.6.1.9, 3.6.1.18
   H2O + FAD => 2 H+ + AMP + FMN  (cytosol)

Subsystem: Riboflavin metabolism